Pathway: L-tryptophan biosynthesis
Organism: Aspergillus niger

Class: Amino-acid biosynthesis

Sub-pathway: L-tryptophan from chorismate
Step 1 of 5: Multifunctional tryptophan biosynthesis protein, gene trpC, UniProt P05328, EC 4.1.3.27, 4.1.1.48, 5.3.1.24
  N-(5-phospho-beta-D-ribosyl)anthranilate = 1-(2-carboxyphenylamino)-1-deoxy-D-ribulose 5-phosphate [RHEA:21540]
  1-(2-carboxyphenylamino)-1-deoxy-D-ribulose 5-phosphate + H(+) = (1S,2R)-1-C-(indol-3-yl)glycerol 3-phosphate + CO2 + H2O [RHEA:23476]
  chorismate + L-glutamine = anthranilate + pyruvate + L-glutamate + H(+) [RHEA:21732]
Step 3 of 5: Multifunctional tryptophan biosynthesis protein, gene trpC, UniProt P05328, EC 4.1.3.27, 4.1.1.48, 5.3.1.24
  N-(5-phospho-beta-D-ribosyl)anthranilate = 1-(2-carboxyphenylamino)-1-deoxy-D-ribulose 5-phosphate [RHEA:21540]
  1-(2-carboxyphenylamino)-1-deoxy-D-ribulose 5-phosphate + H(+) = (1S,2R)-1-C-(indol-3-yl)glycerol 3-phosphate + CO2 + H2O [RHEA:23476]
  chorismate + L-glutamine = anthranilate + pyruvate + L-glutamate + H(+) [RHEA:21732]
  Function: Trifunctional enzyme bearing the Gln amidotransferase (GATase) domain of anthranilate synthase, indole-glycerolphosphate synthase, and phosphoribosylanthranilate isomerase activities.
Step 4 of 5: Multifunctional tryptophan biosynthesis protein, gene trpC, UniProt P05328, EC 4.1.3.27, 4.1.1.48, 5.3.1.24
  N-(5-phospho-beta-D-ribosyl)anthranilate = 1-(2-carboxyphenylamino)-1-deoxy-D-ribulose 5-phosphate [RHEA:21540]
  1-(2-carboxyphenylamino)-1-deoxy-D-ribulose 5-phosphate + H(+) = (1S,2R)-1-C-(indol-3-yl)glycerol 3-phosphate + CO2 + H2O [RHEA:23476]
  chorismate + L-glutamine = anthranilate + pyruvate + L-glutamate + H(+) [RHEA:21732]
